CTP biosynthesis via salvage pathway in Brevibacillus brevis (strain 47 / JCM 6285 / NBRC 100599)

Class: Pyrimidine metabolism

Sub-pathway: CTP from cytidine
Step 1 of 3: Uridine kinase, gene udk (BBR47_19080), UniProt C0ZAS6, EC 2.7.1.48
  uridine + ATP = UMP + ADP + H(+) [RHEA:16825]
  cytidine + ATP = CMP + ADP + H(+) [RHEA:24674]
  Location: Cytoplasm
  Evidence for the pathway: by sequence model
